EC 5.1.3.35: 2-epi-5-epi-valiolone 7-phosphate 2-epimerase

Reaction catalysed:
- 2-epi-5-epi-valiolone 7-phosphate = 5-epi-valiolone 7-phosphate
Comments:
- The enzyme, isolated from the bacterium Actinoplanes sp. SE 50/110, is involved in the biosynthesis of the alpha-glucosidase inhibitor acarbose.
Class: Isomerases (EC 5.-.-.-) > Racemases and epimerases (EC 5.1.-.-) > Acting on carbohydrates and derivatives (EC 5.1.3.-)
Rhea reactions: 2-epi-5-epi-valiolone 7-phosphate = 5-epi-valiolone 7-phosphate (RHEA:46932)

Swiss-Prot proteins (1 in 1 organisms):
- Actinoplanes sp. (strain ATCC 31044 / CBS 674.73 / SE50/110): acbO (Q8RMD1)
